A lipid-related gene of Caenorhabditis elegans (LIPID MAPS Proteome Database).

Domains: CHP02464_YbiA

This is irg-1, Protein IRG-1 (Caenorhabditis elegans).